T-box(Ile) regulon
Bacillus cereus ATCC 14579, RegPrecise 3

Biological process: Amino acid metabolism
Effector: Ile-tRNA
Regulator family: RF00230
Regulog: T-box(Ile) - Bacillales
Regulator type: RNA regulatory element
Size: 8 genes in 4 operons
Method: comparative genomics reconstruction; positions are relative to the first gene's start codon

Regulated operons:
Operon ileS2
  Element: CAAATCTGAAGACGA... at -287 (score 124.5)
  ileS2 (BC2164): Isoleucyl-tRNA synthetase (EC 6.1.1.5)
Operon ileS
  Element: AAGAAAAACGAAGAT... at -296 (score 120.3)
  ileS (BC3895): Isoleucyl-tRNA synthetase (EC 6.1.1.5)
Operon brnQ
  Element: TAAAAATTCATTGAC... at -278 (score 123.2)
  brnQ (BC1441): Branched-chain amino acid transport system carrier protein BraB
Operon ilvE-ilvB-ilvC-ilvD-ilvA
  Element: AGAATGCGTAGAAGA... at -411 (score 97.3)
  ilvE (BC1776): Branched-chain amino acid aminotransferase (EC 2.6.1.42)
  ilvB (BC1777): Acetolactate synthase large subunit (EC 2.2.1.6)
  ilvC (BC1779): Ketol-acid reductoisomerase (EC 1.1.1.86)
  ilvD (BC1780): Dihydroxy-acid dehydratase (EC 4.2.1.9)
  ilvA (BC1781): Threonine dehydratase (EC 4.3.1.19)
